MX1: innate immunity interactions
Curated in InnateDB. Organism: Homo sapiens.

- APP physically associates with MX1 (physical association). protein array, PMID 21832049